Beta-1,4-galactosyltransferase 5 (gene B4GALT5, UniProt O43286, HMDBP01099, locus 20q13.1-q13.2); also called Beta-1,4-GalT II, Beta-1,4-GalTase 5, Beta4Gal-T5, UDP-Gal:beta-GlcNAc beta-1,4-galactosyltransferase 5, UDP-galactose:beta-N-acetylglucosamine beta-1,4-galactosyltransferase 5, b4Gal-T5

Organism: Homo sapiens
EC: 2.4.1.-, 2.4.1.274
Location: Single-pass type II membrane protein; Golgi apparatus; Golgi stack membrane
General function: Involved in transferase activity, transferring glycosyl groups
Specific function: Responsible for the synthesis of complex-type N-linked oligosaccharides in many glycoproteins as well as the carbohydrate moieties of glycolipids
Domains: Galactosyl_T_2 (PF02709)

Associated metabolites
Manganese

Gene Ontology
Function: transferase activity, transferring glycosyl groups; catalytic activity; transferase activity
Process: primary metabolic process; metabolic process; carbohydrate metabolic process

References
PMID 15489334, PMID 11780052, PMID 9597550, PMID 10580128, PMID 9435216